Pathway figure: Proposed mechanism of Hb (and its oxidized species)-induced toxicity: Hb undergoes oxidation to higher oxidation states, such as HbFe3+ and HbFe4+
Paper: Oxidized Ferric and Ferryl Forms of Hemoglobin Trigger Mitochondrial Dysfunction and Injury in Alveolar Type I Cells. Narendranath Reddy Chintagari, et al. Am J Respir Cell Mol Biol. 2016 Aug;55(2):288-298. PMC4979363, F6
Candidate Homo sapiens genes, from OCR of the figure and alias matching: HP, HPX, F2, TLR4

Caption: Proposed mechanism of Hb (and its oxidized species)-induced toxicity: Hb undergoes oxidation to higher oxidation states, such as HbFe3+ and HbFe4+. These products activate the NF-κB pathway, leading to release of chemokines. The oxidized species lose heme-iron easily, leading to increased HO-1 and ferritin synthesis. HO-1 translocates into the mitochondria, leading to possible dysfunction. Free heme and CO generated by HO-1 can also inhibit mitochondrial respiratory chain function (electron transport chain [ETC]/mitochondrial transmembrane potential [ΔΨm]). Hp attenuates the Hb-induced effects, possibly by diffusing Hb radicals. Caveoli and some unknown pathways may also be involved in endocytosis of Hb. BV, biliverdin; HBOC, Hb-based oxygen carrier; Hpx, hemopexin; TLR4, Toll-like receptor 4.
